RHEA:75147: (-)-cyatha-3,12-diene synthase

Enzyme classification: EC 4.2.3.206, (-)-cyatha-3,12-diene synthase
Equation: (2E,6E,10E)-geranylgeranyl diphosphate = (-)-cyatha-3,12-diene + diphosphate
Left side:
- (2E,6E,10E)-geranylgeranyl diphosphate [2-trans,6-trans,10-trans-geranylgeranyl diphosphate(3−)]: CHEBI:58756; formula C20H33O7P2, charge -3; SMILES CC(C)=CCC/C(C)=C/CC/C(C)=C/CC/C(C)=C/COP(=O)([O-])OP(=O)([O-])[O-]
Right side:
- (-)-cyatha-3,12-diene: CHEBI:193155; formula C20H32, charge 0; SMILES CC1=CC[C@]2(C)CC[C@@]3(C)CCC(C(C)C)=C3[C@H]2CC1
- diphosphate [diphosphate(3−)]: CHEBI:33019; formula HO7P2, charge -3; SMILES O=P([O-])([O-])OP(=O)([O-])O
Reaction SMILES (left to right): CC(C)=CCC/C(C)=C/CC/C(C)=C/CC/C(C)=C/COP(=O)([O-])OP(=O)([O-])[O-]>>[H][C@]12CCC(C)=CC[C@]1(C)CC[C@@]1(C)CCC(C(C)C)=C12.O=P([O-])([O-])OP(=O)([O-])O
Status: approved, chemically balanced.
Cross-references: MetaCyc RXN-23530; KEGG R13099

Enzymes curated in Swiss-Prot (2 proteins, 2 organisms):
- Cyathus africanus (Bird's nest fungus): CyaTC, Diterpene cyclase CyaTC (A0A1V0QSF7; physiological direction left-to-right; experimental; PMID:28371074)
- Hericium erinaceus (Lion's mane mushroom) (Hydnum erinaceus): eriG, Diterpene cyclase eriG (A0A1V0QSF1; physiological direction left-to-right; experimental; PMID:28371074, PMID:31535864)

Literature: PMID:31535864, PMID:28371074
